MNXR204937: reaction in the MetaNetX namespace

Reaction: glycine + lithocholate = glycolithocholate + H2O
Mass and charge balanced.
Compounds:
- glycine (MNXM29; chebi:57305), C2H5NO2, charge 0, SMILES [NH3+]CC(=O)[O-]
- lithocholate (MNXM741060; chebi:29744), C24H39O3, charge -1, SMILES C[C@H](CCC(=O)[O-])[C@H]1CC[C@H]2[C@@H]3CC[C@@H]4C[C@H](O)CC[C@]4(C)[C@H]3CC[C@]12C
- glycolithocholate (MNXM736494; chebi:60008), C26H42NO4, charge -1, SMILES C[C@H](CCC(=O)NCC(=O)[O-])[C@H]1CC[C@H]2[C@@H]3CC[C@@H]4C[C@H](O)CC[C@]4(C)[C@H]3CC[C@]12C
- H2O (WATER; mnx:WATER), H2O, charge 0, SMILES [H]O[H]

The same reaction in each source database:
- VMH GLCABSHe: Water + glycolithocholate => Glycine + lithocholate
